Automatic matches of the figure's words to Homo sapiens gene names (unchecked): CSK, SLAMF7, TF, GRB2

Caption: The therapeutic mechanisms involving elotuzumab and Anti-SLAMF3 in multiple myeloma (MM). Elotuzumab engages with various receptors and pathways to coordinate an immune response. It targets signaling lymphocytic activation molecule family receptor (SLAMF7) on both natural killer (NK) cells and MM cells, activating NK cells through EAT-2 and inducing antibody-dependent cellular cytotoxicity (ADCC) via Fc component interaction with CD16. The antibody also disrupts the homotypic interactions between SLAMF7 on MM cells and bone marrow stromal cells (BMSCs), inhibiting adhesion. The signaling cascade initiated by elotuzumab enhances cytotoxicity through the ERK pathway, polarizes cytolytic granules, and enables macrophage-mediated antibody-dependent cellular phagocytosis (ADCP). In the context of MM, SLAMF3 molecules also play a role by forming connections that trigger the ERK signaling pathway and activate distinct transcription factors. The potential for limiting malignancy growth exists through antibodies targeting SLAMF3. Collectively, these mechanisms activate innate immune responses against MM cells and enhance the therapeutic efficacy of both elotuzumab and Anti-SLAMF3.
Paper: SLAM Modification as an Immune-Modulatory Therapeutic Approach in Cancer. Alireza Tojjari, et al. Cancers (Basel). 2023 Oct;15(19):4808. PMC10571764, F1
Pathway figure: Therapeutic mechanisms involving elotuzumab and Anti-SLAMF3 in multiple myeloma (MM)
